LOS core oligosaccharide biosynthesis (SEED subsystem)

Functional roles, each with the reactions it catalyses.

UDP-galactopyranose mutase (EC 5.4.99.9)
  UDP-galactose <=> UDP-D-galacto-1,4-furanose (rxn00358)
Lipid IVA 3-deoxy-D-manno-octulosonic acid transferase (EC 2.4.99.12) [often with (EC 2.4.99.13) also]
  CMP-KDO + Lipid IV(A) => CMP + H+ + KDO-lipid IV(A) (rxn03182)
  CMP-KDO + KDO-lipid IV(A) => CMP + H+ + kdo2-lipid iva (rxn03439)
ADP-L-glycero-D-manno-heptose-6-epimerase (EC 5.1.3.20)
  ADP-D-glycero-D-manno-heptose <=> ADP-L-glycero-D-manno-heptose (rxn03511)
Lipopolysaccharide heptosyltransferase I (EC 2.4.1.-)
  kdo2-lipid a + ADP-L-glycero-D-manno-heptose <=> ADP + H+ + heptosyl-kdo2-lipidA (rxn08710)
ADP-heptose--lipooligosaccharide heptosyltransferase II (EC 2.4.1.-)
  ADP-L-glycero-D-manno-heptose + heptosyl-kdo2-lipidA <=> ADP + H+ + heptosyl-heptosyl-kdo2-lipidA (rxn08711)
Lipopolysaccharide core biosynthesis protein WaaP (EC 2.7.-.-), heptosyl-I-kinase
  ATP + heptosyl-heptosyl-kdo2-lipidA <=> ADP + H+ + phospho-heptosyl-heptosyl-kdo2-lipidA (rxn08708)
Lipopolysaccharide heptosyltransferase III (EC 2.4.1.-)
  ADP-L-glycero-D-manno-heptose + phospho-heptosyl-heptosyl-kdo2-lipidA <=> ADP + H+ + heptosyl-phospho-heptosyl-heptosyl-kdo2-lipidA (rxn08712)
Lipopolysaccharide core biosynthesis protein RfaY
  ATP + heptosyl-phospho-heptosyl-heptosyl-kdo2-lipidA <=> ADP + H+ + phospho-heptosyl-phospho-heptosyl-heptosyl-kdo2-lipidA (rxn08709)
Lipopolysaccharide core biosynthesis protein RfaZ
  CMP-KDO + phospho-heptosyl-phospho-heptosyl-heptosyl-kdo2-lipidA => CMP + H+ + kdo-phospho-heptosyl-phospho-heptosyl-heptosyl-kdo2-lipidA (rxn08954)
D-glycero-D-manno-heptose 1,7-bisphosphate phosphatase (EC 3.1.1.-)
  H2O + D-Glycero-D-manno-heptose1-7-bisphosphate <=> Phosphate + D-Glycero-D-manno-heptose1-phosphate (rxn03919)
UDP-glucose:(heptosyl) LPS alpha1,3-glucosyltransferase WaaG (EC 2.4.1.-)
  UDP-glucose + inner core oligosaccharide lipid A <=> UDP + 5 H+ + glucosyl-inner core oligosaccharide lipid A (rxn08618)
Lipopolysaccharide 1,6-galactosyltransferase (EC 2.4.1.-)
  UDP-glucose + glucosyl-inner core oligosaccharide lipid A <=> UDP + H+ + galactosyl-glucosyl-inner core oligosaccharide lipid A (rxn08583)
UDP-glucose:(glucosyl)lipopolysaccharide alpha-1,3-glucosyltransferase WaaO (EC 2.4.1.-)
  UDP-glucose + galactosyl-glucosyl-inner core oligosaccharide lipid A <=> UDP + H+ + glucosyl-galactosyl-glucosyl-inner core oligosaccharide lipid A (rxn08619)
UDP-galactose:(galactosyl) LPS alpha1,2-galactosyltransferase WaaW (EC 2.4.1.-)
  UDP-glucose + glucosyl-galactosyl-glucosyl-inner core oligosaccharide lipid A <=> UDP + H+ + glucosyl-glucosyl-galactosyl-glucosyl-inner core oligosaccharide lipid A (rxn08620)
Lipopolysaccharide 1,2-N-acetylglucosaminetransferase (EC 2.4.1.56)
  ADP-L-glycero-D-manno-heptose + glucosyl-glucosyl-galactosyl-glucosyl-inner core oligosaccharide lipid A <=> ADP + H+ + core oligosaccharide lipid A (rxn08713)

Class: Cell Wall and Capsule > Gram-Negative cell wall components